Caption: Lignin monomer biosynthetic pathway demonstrating higher transcript accumulation of the key genes (shown in red colors). increase in color intensity showed level of expression of the genes in pea leaves.
Paper: Trichoderma asperellum (T42) and Pseudomonas fluorescens (OKC)-Enhances Resistance of Pea against Erysiphe pisi through Enhanced ROS Generation and Lignifications. Jai S. Patel, et al. Front Microbiol. 2017;8:306. PMC5332396, F4
Pathway figure: Lignin monomer biosynthetic pathway demonstrating higher transcript accumulation of the key genes (shown in red colors)
